Organism: Mus musculus

Ligands in cell-cell communication lists:
- Adcyap1 (Pituitary adenylate cyclase-activating polypeptide): listed by LIANA mouse consensus, NicheNet v1; predicted
- Adm (Pro-adrenomedullin): listed by LIANA mouse consensus, NicheNet v1; predicted
- Adm2 (Protein ADM2): listed by LIANA mouse consensus, NicheNet v1; predicted
- Avp (Vasopressin-neurophysin 2-copeptin): listed by LIANA mouse consensus, NicheNet v1; predicted
- Calca (Calcitonin gene-related peptide 1): listed by LIANA mouse consensus, NicheNet v1; predicted
- Cga (Glycoprotein hormones alpha chain): listed by LIANA mouse consensus, NicheNet v1; predicted
- Crh (Corticotropin-releasing hormone): listed by LIANA mouse consensus, NicheNet v1; predicted
- Fshb (Follitropin subunit beta): listed by LIANA mouse consensus, NicheNet v1; predicted
- Ghrh (Somatoliberin): listed by LIANA mouse consensus, NicheNet v1; predicted
- Gip (Gastric inhibitory polypeptide): listed by LIANA mouse consensus, NicheNet v1; predicted
- Iapp (Islet amyloid polypeptide): listed by LIANA mouse consensus, NicheNet v1; predicted
- Insl3 (Insulin-like 3): listed by LIANA mouse consensus, NicheNet v1; predicted
- Lhb (Lutropin subunit beta): listed by LIANA mouse consensus, NicheNet v1; predicted
- Pomc (Pro-opiomelanocortin): listed by LIANA mouse consensus, NicheNet v1; predicted
- Pth (Parathyroid hormone): listed by LIANA mouse consensus, NicheNet v1; predicted
- Pthlh (Parathyroid hormone-related protein): listed by LIANA mouse consensus, NicheNet v1; predicted
- Rln3 (Relaxin-3): listed by LIANA mouse consensus, NicheNet v1; predicted
- Tshb (Thyrotropin subunit beta): listed by LIANA mouse consensus, NicheNet v1; predicted
- Vip (VIP peptides): listed by LIANA mouse consensus, NicheNet v1; predicted
- Calcb (Calcitonin gene-related peptide 2): listed by NicheNet v1; predicted
- Gcg (Pro-glucagon): listed by NicheNet v1; predicted
- Nps (Neuropeptide S): listed by LIANA mouse consensus
- Pth2 (Tuberoinfundibular peptide of 39 residues): listed by LIANA mouse consensus
- Rln1 (Prorelaxin 1): listed by NicheNet v1; predicted
- Sct (Secretin): listed by NicheNet v1; predicted

Receptor: Gpr84
Protein name: G protein-coupled receptor 84